# COP9 signalosome complex
Organism: Drosophila melanogaster
Complex Portal accession: CPX-7974

Plays a central role in the regulation of the E3-cullin RING ubiquitin ligases, deNEDDylating the cullin subunit via the isopeptidase activity of the CNS5 subunit. CSN1a lacks a PCI domain and is primarily expressed in the testis.

Gene Ontology: COP9 signalosome (GO:0008180); deNEDDylase activity (GO:0019784); regulation of protein neddylation (GO:2000434)

Components:
1. zinc(2+) (CHEBI:29105)
2. CSN8 (COP9 signalosome complex subunit 8, UniProt Q7KTH8)
3. CSN3 (COP9 signalosome complex subunit 3, UniProt Q8SYG2)
4. alien (COP9 signalosome complex subunit 2, UniProt Q94899)
5. CSN4 (COP9 signalosome complex subunit 4, UniProt Q9V345)
6. CSN7 (COP9 signalosome complex subunit 7, UniProt Q9V4S8)
7. CSN6 (COP9 signalosome complex subunit 6, UniProt Q9VCY3)
8. CSN1b (COP9 signalosome complex subunit 1b, UniProt Q9VVU5)
9. CSN5 (COP9 signalosome complex subunit 5, UniProt Q9XZ58)

EC: 3.4
Evidence: biological system reconstruction evidence based on inference from background scientific knowledge used in manual assertion (ECO:0005547)
References: PMID 14570571, PMID 10531038, PMID 25106867